Swainsonine Triggers Paraptosis via ER Stress and MAPK Signaling Pathway in Rat Primary Renal Tubular Epithelial Cells
Swainsonine Triggers Paraptosis via ER Stress and MAPK Signaling Pathway in Rat Primary Renal Tubular Epithelial Cells. Shuai Wang, et al. Front Pharmacol. 2021;12:715285. PMC8383073, F11

The overall mechanism of SW induced cell paraptosis.

Candidate Homo sapiens genes, from OCR of the figure and alias matching: PDCD6IP, PSMA1, PSMA2, PSMA3, PSMA4, PSMA5, PSMA6, PSMA7, PSMA8, PSMB1, PSMB10, PSMB2, PSMB3, PSMB4, PSMB5, PSMB6, PSMB7, PSMB8, PSMB9, PSMC1, PSMC2, PSMC3, PSMC4, PSMC5, PSMC6, PSMD1, PSMD10, PSMD11, PSMD12, PSMD13, PSMD14, PSMD2, PSMD3, PSMD4, PSMD5, PSMD6, PSMD7, PSMD8, PSMD9, PSME1, PSME2, PSME3, PSMF1, SEM1, USP5, MAPK1, MAPK3, MAPK11, MAPK12, MAPK13, MAPK14, MAPK8, MAPK9, MAPK10, EPHB2, CRK, AIMP2, GRAP2, AHSA1, POLDIP2
